UDP-alpha-D-galactose:myo-inositol 3-alpha-D-galactosyltransferase
KEGG reaction R01192
Also called: UDP-galactose:myo-inositol 1-alpha-D-galactosyltransferase

Equation
UDP-alpha-D-galactose + myo-Inositol <=> UDP + alpha-D-Galactosyl-(1->3)-1D-myo-inositol

Compounds
  UDP (C00015, C9H14N2O12P2)
  UDP-alpha-D-galactose (C00052, C15H24N2O17P2)
  myo-Inositol (C00137, C6H12O6)
  alpha-D-Galactosyl-(1->3)-1D-myo-inositol (C01235, C12H22O11)

Substrate-product pairs
  UDP / UDP-alpha-D-galactose (RC00005)
  myo-Inositol / alpha-D-Galactosyl-(1->3)-1D-myo-inositol (RC00049)
  UDP-alpha-D-galactose / alpha-D-Galactosyl-(1->3)-1D-myo-inositol (RC02748)

Pathways
  Galactose metabolism (map00052)
  Metabolic pathways (map01100)

Enzymes
  inositol 3-alpha-galactosyltransferase (EC 2.4.1.123)

Orthologs
  inositol 3-alpha-galactosyltransferase (GOLS, K18819): Arabidopsis GolS3, GolS2, GolS7, GolS4, GolS1, GolS6, GolS5, GolS10

Comment
  Same as: R06214

Cross-references
  RHEA: 12467
